DIMBOA-glucoside activation

Organisms with evidence: Zea mays, Zea mays
Source: PlantCyc 17.0

Reactions in order:
1. DIMBOA-β-D-glucoside + H2O => H+ + DIMBOA + β-D-glucopyranose (EC 3.2.1.182; RXN-7082)
   enzyme: β-glucosidase [Zea mays], encoded by G-8221; evidence: PMID 11106394. Note: The GLU1 β-glucosidase involved in the hydrolysis of DIMBOA-Glc into its aglycone benzoxazinoid form DIMBOA and β-D-glucose is encoded by the Zea mays gene Glu1. The enzyme has been purified and crystallized [PMID 11106394, 11171077]. The primary structure of GLU1 contains two peptide motifs highly conserved amongst β-glucosidases: TFNEP and ITENG, which make up part of a crater-shaped active site. The hydrolysis of the β-glycosidic bond involves two steps (glycosylation and deglycosylation) and requires participation of an acid/base catalyst and a nucleophile, which are glutamic acids E191 and E406 and occur in the motifs TFNEP and ITENG, respectively. GLU1 hydrolyses a broad spectrum of artificial and natural substrates [PMID 11106394, 10748038].

Genes (1): G-8221

Identifier: PWY-4441
Pathway class: Metabolite Activation
Expected taxonomic range: Poaceae
References: PMID 10748038

Summary:
Cyclic hydroxamic acids and particularly their aglycone forms have been reported to be involved in the defense of plants against a wide range of pathogens and insects. The aglycone forms are autotoxic and are generally found stored in plants in their 2-O-β-D-glucoside form. The toxic aglycone is enzymatically released by the action of β-glucosidases (the origin of which can be from the compromised plant or the pathogen itself).
